A KEGG ortholog group

## Reactions catalysed
- beta-Amyrin + [Reduced NADPH---hemoprotein reductase] + Oxygen <=> 24-Hydroxy-beta-amyrin + [Oxidized NADPH---hemoprotein reductase] + H2O (R09604)

## Pathways
- Sesquiterpenoid and triterpenoid biosynthesis (map00909)
- Biosynthesis of secondary metabolites (map01110)

## Functional classification
- KEGG Orthology (KO) > Brite Hierarchies > Protein families: metabolism > Cytochrome P450
- Enzymes > 1. Oxidoreductases > 1.14  Acting on paired donors, with incorporation or reduction of molecular oxygen > 1.14.14  With reduced flavin or flavoprotein as one donor, and incorporation of one atom of oxygen into the other donor > 1.14.14.134  this ortholog
- Cytochrome P450 > Cytochrome P450, plant type > CYP93 family

Name of this ortholog: beta-amyrin 24-hydroxylase
KEGG ortholog K15814
Symbol: CYP93E1
EC: 1.14.14.134

## References
- Steele CL et al. Molecular characterization of the enzyme catalyzing the aryl migration reaction of isoflavonoid biosynthesis in soybean. Arch Biochem Biophys 367:146-50 (1999) doi:10.1006/abbi.1999.1238
